SEC16A: innate immunity interactions
Curated in InnateDB. Organism: Homo sapiens.

- Complex of 10 interactors (physical association). anti tag coimmunoprecipitation, epithelial cell, embryonic kidney cell line, PMID 22792062
- Complex of 14 interactors (physical association). anti tag coimmunoprecipitation, epithelial cell, embryonic kidney cell line, PMID 22792062
- Complex of 3 interactors (physical association). anti tag coimmunoprecipitation, epithelial cell, cervical cancer cell line, PMID 22792062
- Complex of 4 interactors (physical association). anti tag coimmunoprecipitation, epithelial cell, cervical cancer cell line, PMID 22792062
- RNF2 interacts with SEC16A (physical association). anti bait coimmunoprecipitation, epithelial cell, prostate gland, PMID 24457600; affinity chromatography technology, PMID 24457600
- SEC16A interacts with TRAF3 (physical association). anti tag coimmunoprecipitation, epithelial cell, embryonic kidney cell line, PMID 22792062; affinity chromatography technology, PMID 22792062
- USO1 interacts with SEC16A (physical association). anti tag coimmunoprecipitation, epithelial cell, embryonic kidney cell line, PMID 22792062; affinity chromatography technology, PMID 22792062